Polyglutamic Acid
Homo sapiens, Comparative Toxicogenomics Database, MeSH D011099

Interactions in context:
- DEK protein results in decreased secretion of Polyglutamic Acid (PMID 28558019)

Effects on cell and tissue processes:
- Polyglutamic Acid inhibits the reaction [polyhexamethyleneguanidine results in increased positive regulation of cell death], in A549 Cells (PMID 30629986)
- Polyglutamic Acid inhibits the reaction [polyhexamethyleneguanidine results in increased positive regulation of cell death], in THP-1 Cells (PMID 30629986)
- Polyglutamic Acid inhibits the reaction [polyhexamethyleneguanidine results in increased positive regulation of cell death], in Fetus, Lung, Fibroblasts, Cells, Cultured (PMID 30629986)
